EC 2.4.1.207: xyloglucan:xyloglucosyl transferase (BRENDA) (part 7 of 15)
Reaction: breaks a beta-(1->4) bond in the backbone of a xyloglucan and transfers the xyloglucanyl segment on to O-4 of the non-reducing terminal glucose residue of an acceptor, which can be a xyloglucan or an oligosaccharide of xyloglucan

kcat:
- 0.00018 s-1 for tamarind xyloglucan (recombinant TCH4 protein, with XLLG-ol as acceptor); Arabidopsis thaliana [Purugganan 1997]
- 0.00031 s-1 for pea xyloglucan (recombinant TCH4 protein, with XLLG-ol as acceptor); Arabidopsis thaliana [Purugganan 1997]
- 0.0024 s-1 for reduced xyloglucan-derived heptasaccharide (purified isozyme XET5, at 30°C in 100 mM sodium succinate buffer, pH 6.0, containing 5 mM CaCl2); Hordeum vulgare [Hrmova 2009]
- 0.005 s-1 for [Xylp(alpha1,6)]-Glcp(beta1,4)-[Xylp(alpha1,6)]-Glcp(beta1,4)-[Galp(beta1,2)-Xylp(alpha1,6)]-Glcp(beta1,4)-Glcp (isoform XET3, using xyloglycan as donor substrate, at 30°C, in 50 mM ammonium acetate buffer pH 6.0); Hordeum vulgare [Vaaje-Kolstad 2010a]
- 0.005 s-1 for [Xylp(alpha1,6)]-Glcp(beta1,4)-[Xylp(alpha1,6)]-Glcp(beta1,4)-[Xylp(alpha1,6)]-Glcp(beta1,4)-Glcp (isoform XET3, using xyloglycan as donor substrate, at 30°C, in 50 mM ammonium acetate buffer pH 6.0); Hordeum vulgare [Vaaje-Kolstad 2010a]
- 0.006 s-1 for [Xylp(alpha1,6)]-Glcp(beta1,4)-[Xylp(alpha1,6)]-Glcp(beta1,4)-[Xylp(alpha1,6)]-Glcp(beta1,4)-Glcp (isoform XET4, using xyloglycan as donor substrate, at 30°C, in 50 mM ammonium acetate buffer pH 6.0); Hordeum vulgare [Vaaje-Kolstad 2010a]
- 0.007 s-1 for [Xylp(alpha1,6)]-Glcp(beta1,4)-[Galp(beta1,2)-Xylp(alpha1,6)]-Glcp(beta1,4)-[Galp(beta1,2)-Xylp(alpha1,6)]-Glcp(beta1,4)-Glcp (isoform XET3, using xyloglycan as donor substrate, at 30°C, in 50 mM ammonium acetate buffer pH 6.0); Hordeum vulgare [Vaaje-Kolstad 2010a]
- 0.0089 s-1 for reduced xyloglucan-derived heptasaccharide (recombinant isozyme XET6, at 30°C in 100 mM sodium succinate buffer, pH 6.0, containing 5 mM CaCl2); Hordeum vulgare [Hrmova 2009]
- 0.017 s-1 for [Xylp(alpha1,6)]-Glcp(beta1,4)-[Xylp(alpha1,6)]-Glcp(beta1,4)-[Galp(beta1,2)-Xylp(alpha1,6)]-Glcp(beta1,4)-Glcp (isoform XET4, using xyloglycan as donor substrate, at 30°C, in 50 mM ammonium acetate buffer pH 6.0); Hordeum vulgare [Vaaje-Kolstad 2010a]
- 0.021 s-1 for [Xylp(alpha1,6)]-Glcp(beta1,4)-[Galp(beta1,2)-Xylp(alpha1,6)]-Glcp(beta1,4)-[Galp(beta1,2)-Xylp(alpha1,6)]-Glcp(beta1,4)-Glcp (isoform XET4, using xyloglycan as donor substrate, at 30°C, in 50 mM ammonium acetate buffer pH 6.0); Hordeum vulgare [Vaaje-Kolstad 2010a]
- 0.058 s-1 for [Xylp(alpha1,6)]-Glcp(beta1,4)-[Xylp(alpha1,6)]-Glcp(beta1,4)-[Xylp(alpha1,6)]-Glcp(beta1,4)-Glcp (isoform XET6, using xyloglycan as donor substrate, at 30°C, in 50 mM ammonium acetate buffer pH 6.0); Hordeum vulgare [Vaaje-Kolstad 2010a]
- 0.12 s-1 for [Xylp(alpha1,6)]-Glcp(beta1,4)-[Xylp(alpha1,6)]-Glcp(beta1,4)-[Galp(beta1,2)-Xylp(alpha1,6)]-Glcp(beta1,4)-Glcp (isoform XET6, using xyloglycan as donor substrate, at 30°C, in 50 mM ammonium acetate buffer pH 6.0); Hordeum vulgare [Vaaje-Kolstad 2010a]
- 0.139 s-1 for Glc8-based xyloglucan oligosaccharide (recombinant isozyme XET6, at 30°C in 100 mM sodium succinate buffer, pH 6.0, containing 5 mM CaCl2); Hordeum vulgare [Hrmova 2009]
- 0.17 s-1 for [Xylp(alpha1,6)]-Glcp(beta1,4)-[Galp(beta1,2)-Xylp(alpha1,6)]-Glcp(beta1,4)-[Galp(beta1,2)-Xylp(alpha1,6)]-Glcp(beta1,4)-Glcp (isoform XET6, using xyloglycan as donor substrate, at 30°C, in 50 mM ammonium acetate buffer pH 6.0); Hordeum vulgare [Vaaje-Kolstad 2010a]
- 0.45 s-1 for [Xyl(alpha1-6)]Glc(beta1-4)[Xyl(alpha1-6)]Glc(beta1-4)[Xyl(alpha1-6)]Glc(beta1-4)Glc(beta1-4)[Xyl(alpha1-6)]Glc(beta1-4)[Xyl(alpha1-6)]Glc(beta1-4)[Xyl(alpha1-6)]Glc(beta1-4)Glc; Populus tremula x Populus tremuloides [Saura-Valls 2008]
- 1.02 s-1 for alpha-D-Xyl-(1->6)-[alpha-D-Xyl-(1->6)-[alpha-D-Xyl-(1->6)-beta-D-Glc-(1->4)]-beta-D-Glc-(1->4)]-beta-D-Glc-(1->4)-D-Glc (pH 5.0, 37°C, recombinant enzyme); Pinus radiata [Morales-Quintana 2019]
- 4.8 s-1 for Gal(beta1-4)Glc(beta1-4)[Xyl(alpha1-6)]Glc(beta1-4)[Xyl(alpha1-6)]Glc(beta1-4)[Xyl(alpha1-6)]Glc(beta1-4)Glc(beta1-4)[Xyl(alpha1-6)]Glc(beta1-4)[Xyl(alpha1-6)]Glc(beta1-4)[Xyl(alpha1-6)]Glc(beta1-4)Glc; Populus tremula x Populus tremuloides [Saura-Valls 2008]
- 8.21 s-1 for xyloglucan (recombinant enzyme, pH 5.5, 37°C); Fragaria chiloensis [Morales-Quintana 2020]

kcat/KM:
- 0.0869 mM-1 s-1 for Glc8-based xyloglucan oligosaccharide (recombinant isozyme XET6, at 30°C in 100 mM sodium succinate buffer, pH 6.0, containing 5 mM CaCl2); Hordeum vulgare [Hrmova 2009]
- 0.2 mM-1 s-1 for [Xylp(alpha1,6)]-Glcp(beta1,4)-[Galp(beta1,2)-Xylp(alpha1,6)]-Glcp(beta1,4)-[Galp(beta1,2)-Xylp(alpha1,6)]-Glcp(beta1,4)-Glcp (isoform XET3, using xyloglycan as donor substrate, at 30°C, in 50 mM ammonium acetate buffer pH 6.0); Hordeum vulgare [Vaaje-Kolstad 2010a]
- 0.2 mM-1 s-1 for reduced xyloglucan-derived heptasaccharide (purified isozyme XET5, at 30°C in 100 mM sodium succinate buffer, pH 6.0, containing 5 mM CaCl2); Hordeum vulgare [Hrmova 2009]
- 0.4 mM-1 s-1 for [Xylp(alpha1,6)]-Glcp(beta1,4)-[Xylp(alpha1,6)]-Glcp(beta1,4)-[Galp(beta1,2)-Xylp(alpha1,6)]-Glcp(beta1,4)-Glcp (isoform XET3, using xyloglycan as donor substrate, at 30°C, in 50 mM ammonium acetate buffer pH 6.0); Hordeum vulgare [Vaaje-Kolstad 2010a]
- 0.5 mM-1 s-1 for [Xylp(alpha1,6)]-Glcp(beta1,4)-[Galp(beta1,2)-Xylp(alpha1,6)]-Glcp(beta1,4)-[Galp(beta1,2)-Xylp(alpha1,6)]-Glcp(beta1,4)-Glcp (isoform XET4, using xyloglycan as donor substrate, at 30°C, in 50 mM ammonium acetate buffer pH 6.0); Hordeum vulgare [Vaaje-Kolstad 2010a]
- 0.5 mM-1 s-1 for [Xylp(alpha1,6)]-Glcp(beta1,4)-[Xylp(alpha1,6)]-Glcp(beta1,4)-[Xylp(alpha1,6)]-Glcp(beta1,4)-Glcp (isoform XET3, using xyloglycan as donor substrate, at 30°C, in 50 mM ammonium acetate buffer pH 6.0); Hordeum vulgare [Vaaje-Kolstad 2010a]
- 1 mM-1 s-1 for [Xylp(alpha1,6)]-Glcp(beta1,4)-[Xylp(alpha1,6)]-Glcp(beta1,4)-[Galp(beta1,2)-Xylp(alpha1,6)]-Glcp(beta1,4)-Glcp (isoform XET4, using xyloglycan as donor substrate, at 30°C, in 50 mM ammonium acetate buffer pH 6.0); Hordeum vulgare [Vaaje-Kolstad 2010a]
- 1 mM-1 s-1 for [Xylp(alpha1,6)]-Glcp(beta1,4)-[Xylp(alpha1,6)]-Glcp(beta1,4)-[Xylp(alpha1,6)]-Glcp(beta1,4)-Glcp (isoform XET4, using xyloglycan as donor substrate, at 30°C, in 50 mM ammonium acetate buffer pH 6.0); Hordeum vulgare [Vaaje-Kolstad 2010a]
- 1.1 mM-1 s-1 for reduced xyloglucan-derived heptasaccharide (recombinant isozyme XET6, at 30°C in 100 mM sodium succinate buffer, pH 6.0, containing 5 mM CaCl2); Hordeum vulgare [Hrmova 2009]
- 13 mM-1 s-1 for [Xylp(alpha1,6)]-Glcp(beta1,4)-[Xylp(alpha1,6)]-Glcp(beta1,4)-[Galp(beta1,2)-Xylp(alpha1,6)]-Glcp(beta1,4)-Glcp (isoform XET6, using xyloglycan as donor substrate, at 30°C, in 50 mM ammonium acetate buffer pH 6.0); Hordeum vulgare [Vaaje-Kolstad 2010a]
- 283.1 mM-1 s-1 for xyloglucan (recombinant enzyme, pH 5.5, 37°C); Fragaria chiloensis [Morales-Quintana 2020]
- 30 mM-1 s-1 for [Xylp(alpha1,6)]-Glcp(beta1,4)-[Galp(beta1,2)-Xylp(alpha1,6)]-Glcp(beta1,4)-[Galp(beta1,2)-Xylp(alpha1,6)]-Glcp(beta1,4)-Glcp (isoform XET6, using xyloglycan as donor substrate, at 30°C, in 50 mM ammonium acetate buffer pH 6.0); Hordeum vulgare [Vaaje-Kolstad 2010a]
- 48.8 mM-1 s-1 for alpha-D-Xyl-(1->6)-[alpha-D-Xyl-(1->6)-[alpha-D-Xyl-(1->6)-beta-D-Glc-(1->4)]-beta-D-Glc-(1->4)]-beta-D-Glc-(1->4)-D-Glc (pH 5.0, 37°C, recombinant enzyme); Pinus radiata [Morales-Quintana 2019]
- 5 mM-1 s-1 for [Xylp(alpha1,6)]-Glcp(beta1,4)-[Xylp(alpha1,6)]-Glcp(beta1,4)-[Xylp(alpha1,6)]-Glcp(beta1,4)-Glcp (isoform XET6, using xyloglycan as donor substrate, at 30°C, in 50 mM ammonium acetate buffer pH 6.0); Hordeum vulgare [Vaaje-Kolstad 2010a]

Specific activity:
- a rapid, semiquantitative assay suitable for testing crude plant extracts directly on to the test paper; Vigna radiata var. radiata, Arabidopsis sp., Brassica oleracea, Sinapis sp., Apium sp. [Fry 1997]
- after purification the concentration of enzymatically active XET is about 29 mg/l with a specific activity of 11 U/mg; Populus tremula x Populus tremuloides [Bollok 2005]
- different assay methods, overview; Brassica oleracea var. botrytis [Henriksson 2003]
- low cost, simple, high-speed colorimetric assay that allows to analyze multiple samples simultaneously; Phaseolus vulgaris, Pisum sativum, Lens culinaris, Tamarindus indica [Sulova 1995]
- 0.000000072 µmol/min/mg (enzyme from crude homogenate, at 30°C); Hordeum vulgare [Hrmova 2007]
- 0.0002178 µmol/min/mg (after 3025fold purification, at 30°C); Hordeum vulgare [Hrmova 2007]
- 0.02 µmol/min/mg (crude cell extract, at 30°C in 100 mM succinate or ammonium acetate buffers, pH 6.0, containing 5 mM calcium chloride); Hordeum vulgare [Hrmova 2007]
- 0.06 µmol/min/mg (pH 5.5, 25°C, recombinant N93S mutant enzyme); Populus tremula x Populus tremuloides [Kallas 2005]
- 0.072 µmol/min/mg (enzyme from crude homogenate); Hordeum vulgare [Hrmova 2009]
- 0.18 µmol/min/mg (pH 5.5, 25°C, recombinant wild-type enzyme); Populus tremula x Populus tremuloides [Kallas 2005]
- 0.216 µmol/min/mg; Vigna radiata var. radiata [Steele 1999]
- 0.255 µmol/min/mg (purified recombinant enzyme, pH 5.5, 37°C); Fragaria chiloensis [Morales-Quintana 2020]
- 0.812 µmol/min/mg (purified enzyme, radioactive assay method); Brassica oleracea var. botrytis [Henriksson 2003]
- 31.07 µmol/min/mg (after 432fold purification); Hordeum vulgare [Hrmova 2009]
- 60.51 µmol/min/mg (after 3025fold purification, at 30°C in 100 mM succinate or ammonium acetate buffers, pH 6.0, containing 5 mM calcium chloride); Hordeum vulgare [Hrmova 2007]

Function:
- Plants that overexpress GhXTH1 have increased XTH activity and produce mature cotton fibers that are between 15 and 20% longer than wild-type cotton plants under both greenhouse and field growth conditions; Gossypium hirsutum [Lee 2010]
- XTHs have a tendency to bind to various surfaces, including chromatography columns and cellulose. Bovine serum albumin (BSA) minimizes binding of solubilized XTHs to tube walls. BSA is the only agent which leads to the measured XET activity being proportional to the concentration of added enzyme: in all three types of plastic, reducing the concentration of the crude enzyme solution from 50% v/v to 15% v/v decrease the measured XET reaction rate by about 70%. Therefore, BSA at 2.5 mg/mL is included in the reaction mixture used in all subsequent XET assays; Arabidopsis thaliana [Nguyen-Phan 2019]
- XTHs in dilute solution bind to diverse surfaces (e.g. glass and cellulose), and certain cold-water-extractable, heat-stable polymers (CHPs), e.g. from cauliflower florets, can re-solubilise the bound enzyme, re-activating it. Cell walls prepared from cauliflower florets, mung bean shoots and Arabidopsis cell-suspension cultures each contain endogenous, tightly bound, inactive XTHs, which are likewise rapidly solubilised and thus activated by cauliflower XTH-activating factor (XAF). Analysis of XTH-activating factor (XAF) activity of CHP preparations from diverse plant sources, CHPs from all plants tested possess XAF activity, overview; Brassica oleracea var. botrytis, Vigna radiata, Arabidopsis thaliana [Sharples 2017]
- analysis of the xyloglucan endotransglucosylase/hydrolase gene family during apple fruit ripening and softening, overview; Malus domestica [Zhang 2017]
- catalytic nucleophile is Glu85, general acid/base residue is Glu89, Asp87 is the so-called helper residue, molecular dynamics simulations of a branched tetradecasaccharide substrate XXXGXXXG in the active site of xyloglucan endo-transglycosylase. When Asp87 is deprotonated, electrostatic repulsion forces the nucleophilic away from C1 of the sugar ring in subsite 21 and the proton-donating ability of Glu89 iss also weakened due to the formation of a hydrogen bond with Asp87, whereas protonation of Asp87 results in the formation of a hydrogen bond with the catalytic nucleophile and correct positioning of the catalytic machinery; Populus tremula x Populus tremuloides [Mark 2011]
- docking studies, molecular dynamics simulation and modeling of a three-dimensional structure of FcXTH2 using the structure of TmNXG1 (PDB ID 2UWA) as template. Analysis of the molecular mechanism of interaction of FcXTH2 with xyloglucans as substrate; Fragaria chiloensis [Morales-Quintana 2020]
- homology modeling of TmXET6.3 constructed based on the coordinates of the crystal structure of hybrid aspen PttXET16A as the template (PDB ID 1UN1). H94, A104, Q108, K234 and K237 are the key residues that underpinned the acceptor substrate specificity of TmXET6.3, evaluations of TmXET6.3 transglycosylation activities; Tropaeolum majus [Stratilova 2019]
- key structural features controlling the activity may involve the loop 1 and 2 regions of the XTH enzymes, homology modeling, detailed overview. The homology models of all 40 poplar XTH proteins is mainly focused on the areas near loop 1 and loop 2; Populus trichocarpa [Xu 2010]
- structural modeling and analysis of PtoXTH proteins; Populus tomentosa [Jiang 2020]
- the model structure of the PrXTH1 is reported, displaying a beta-sandwich structure characteristic of the XTH protein family, with the catalytic residues in the middle of the protein structure, composed of residues Glu79, Asp81, and Glu83; Pinus radiata [Morales-Quintana 2019]
- three-dimensional structure modelling of DkXTH1 based on the template of the crystal structure of PttXET16A (PDB ID 1un1); Diospyros kaki [Han 2015b]
- three-dimensional structure modelling of DkXTH2 based on the template of the crystal structure of PttXET16A (PDB ID 1un1); Diospyros kaki [Han 2015b]
- transgenic up-regulation of XET activity induced changes in cell wall xyloglucan, but its effects are dependent on developmental stage. For instance, XET overexpression increases abundance of the CCRC-M1 epitope in cambial cells and xylem cells in early stages of differentiation but not in mature xylem. Correspondingly, an increase in tightly bound xyloglucan content is observed in primary-walled xylem but a decrease is seen in secondary-walled xylem; Populus tremula x Populus tremuloides [Nishikubo 2011]
- evolution (XTHs are classified together with the lichenases, which hydrolyse mixed-linkage (1->3,1->4)-beta-D-glucans (MLG), in glycoside hydrolase family 16); Fragaria vesca [Witasari 2019]
- evolution (XTHs genes belong to a multi-genetic family, phylogenetic analysis); Solanum lycopersicum, Malus domestica [Munoz-Bertomeu 2013]
- evolution (endoglucanase family 16 members are identified in addition to XTHs of glycoside hydrolase family 16. Phylogenetic analysis clusters the XTHs into three major groups (group I/II, III and ancestral group), group III is subdivided into group IIIA and group IIIB. Similar gene structure and motif number are observed within a group. Two highly conserved domains, glycosyl hydrolase family 16 (GH16-XET) and xyloglucan endotransglycosylase C-terminus (C-XET), are detected by multiple sequences alignment of all XTHs. Segmental replication are detected in the two cultivars, with only the paralogous pair Ac(F153)XTH7-Ac(F153)XTH18 presented in F153 prior to genomic expansion. Genome-wide analysis. Ka/Ks analysis and estimated divergence time of XTHs, detailed phylogenetic analysis and evolutionary relationships, overview); Ananas comosus [Li 2019]
- evolution (endoglucanase family 16 members are identified in addition to XTHs of glycoside hydrolase family 16. Phylogenetic analysis clusters the XTHs into three major groups (group I/II, III and ancestral group), group III is subdivided into group IIIA and group IIIB. Similar gene structure and motif number are observed within a group. Two highly conserved domains, glycosyl hydrolase family 16 (GH16-XET) and xyloglucan endotransglycosylase C-terminus (C-XET), are detected by multiple sequences alignment of all XTHs. Segmental replication are detected in the two cultivars, with only the paralogous pair Ac(F153)XTH7-Ac(F153)XTH18 presented in F153 prior to genomic expansion. Ka/Ks analysis and estimated divergence time of XTHs, detailed phylogenetic analysis and evolutionary relationships, overview); Ananas comosus [Li 2019]
- evolution (evolutionary relationship of persimmon DkXTH6 and DkXTH7 genes among other plant species and phylogenetic tree, overview. DkXTH6 and DkXTH7 possess several functional domains typical in plant XTHs, including the conserved amino acids (DEIDFEFLG) as a putative active site and together with a potential N-linked glycosylation (N-X-S/T) site); Diospyros kaki [Han 2016a]
- evolution (isozyme TmXET6.3 is a membrer of the GH16 family); Tropaeolum majus [Stratilova 2019]
- evolution (phylogenetic analysis of the nucleotide sequences of the open reading frames of the XTHs genes of Arabidopsis thaliana and poplar PnXTH1 shows that this gene is the closest to genes AtXTH5 (endoxyloglucan transferase A4, EXGT-A4) and AtXTH4 (endoxyloglucan transferase A1, EXGT-A1). Identification and analysis of the cis-regulatory elements of the putative promoter region of PnXTH1 gene orthologue from Populus trichocarpa PtXTH1); Populus tremula [Kuluev 2018]
- evolution (phylogenetic analysis shows that 24 HvXTH genes can be classified into three phylogenetic groups: (I/II, III-A and III-B) and HvXTH15 is in the ancestral group. Xyloglucan endotransglucosylase/hydrolases (XET/XEHs also named XTHs) are a family of xyloglucan modifying enzymes that have two different catalytic activities and can act either as endotransglucosylases (XET, EC 2.4.1.207) or as endohydrolases (XEH, EC 3.2.1.151). XTHs belong to glycoside hydrolase family 16. Each XTH possesses a highly conserved domain (ExDxE) responsible for catalytic activity. Four gene pairs (HvXTH6/7, HvXTH17/18, HvXTH19/20, HvXTH21/22) are detected within 100 kb on chromosome 3H and chromosome 7H, which may be the result of tandem duplication. According to the phylogenetic tree, HvXTH6 and HvXTH7 and HvXTH17/18/19/20 are closely related, which indicates that the gene duplications of these three pair of genes might be related. The active site (ExDxE) containing the residues responsible for catalytic activity is highly conserved in all of the HvXTH family members. The first glutamate residue acts as catalytic nucleophile which initiates the enzymatic reaction and the second one as a base to activate the substrate); Hordeum vulgare [Fu 2019]
- evolution (the XTH isozymes contain the conserved DEIDFEFLG motif identified as the catalytic domain of XTH); Diospyros kaki [Han 2015b]
- evolution (the enzyme belongs to glycosyl hydrolase family 16, which play an important role in endosperm weakening and embryonic expansion during seed germination by loosening the micropylar endosperm and also improving the embryo expansion); Sinopodophyllum hexandrum [Dogra 2016]
- evolution (the enzyme belongs to the GH16 XTH family, extension clan GH-B enzymes); Populus tremula x Populus tremuloides [Mark 2011]
- evolution (the enzyme belongs to the GH16 XTH family, gene models, overview); Populus tremula x Populus tremuloides [Nishikubo 2011]
- evolution (xyloglucan endotransglucosylase (XET) is a homotransglycanase enzyme activity found in all land plants and in some charophytic algae); Petroselinum sp. [Chormova 2015]
- evolution (xyloglucan endotransglucosylase/hydrolases (XTHs) are encoded in Arabidopsis by a 33-member gene family, isozyme XTH15 is a classical group-I/II XTH); Arabidopsis thaliana [Shi 2015a]
- evolution (xyloglucan endotransglucosylase/hydrolases (XTHs) are encoded in Arabidopsis by a 33-member gene family, isozyme XTH31 is a group-III-A XTH); Arabidopsis thaliana [Shi 2015a]
- evolution (xyloglucan endotransglycosylase/hydrolase (XTH) belongs to the GH16 subfamily of the glycoside hydrolases of carbohydrate active enzymes. 11 members of the XTH gene family are cloned from Populus tomentosa. A bioinformatics analysis reveals that the 11 PtoXTHs can be classified into three groups. Biochemical analyses of purified PtoXTHs demonstrate that only isozymes PtoXTH27 and PtoXTH34 have detectable xyloglucan endotransglucosylase (XET) activity, while the others do not exhibit XET or XEH activity. PtoXTH34 has a higher affinity for the receptor substrate implying that PtoXTH34 and PtoXTH27 in plants have different substrate structure specificity. Members of the XTH gene family may have one or two enzymatic activities: one is xyloglucan endohydrolase (XEH) activity, which specifically hydrolyzes xyloglucan beta-1,4 glycosidic bonds, and the other is xyloglucan endotransglucosylase (XET) activity, which refers to the transfer of xyloglucan fragments between xyloglucan molecules); Populus tomentosa [Jiang 2020]
- evolution (xyloglucan endotransglycosylase/hydrolase (XTH) enzymes hold transglycosylase (XET), hydrolase (XEH), or both activities); Pinus radiata [Morales-Quintana 2019]
- evolution xyloglucan endotransglycosylase/hydrolase (XTH) enzymes belong to the glycosyl hydrolase family 16 (GH16) superfamily, phylogenetic analysis, gene PrXTH1 belongs to group I of XTHs; Pinus radiata [Valenzuela 2014]
- malfunction (compared to the wild-type enzyme, the single Q108R and K237T, and double-K234T/K237T and triple-H94Q/A104D/Q108R variants exhibit enhanced heterotransglycosylation activities with xyloglucan and (1,4)-beta-D-glucooligosaccharides, while those with (1,3/1,4)- and (1,6)-beta D-glucooligosaccharides are suppressed, the incorporation of xyloglucan to (1,4)-beta-D-glucooligosaccharides by the H94Q variant is influenced most extensively. Physiological effects, overview); Tropaeolum majus [Stratilova 2019]
- malfunction (loss-of-function of XTH30 leads to increased salt tolerance and overexpression of XTH30 results in salt hypersensitivity. Loss-of-function of XTH30 slows down the decrease of crystalline cellulose content and the depolymerization of microtubules caused by salt stress. Lower Na+ accumulation in shoot and lower H2O2 content are found in xth30 mutants in response to salt stress. The xth30 mutants wilt less and show a much higher survival rate than the wild-type under 125 mM NaCl treatment. XTH30 affects the xyloglucan oligosaccharide composition during salt stress); Arabidopsis thaliana [Yan 2019]
- malfunction (mutant seedlings defective in XTH15 exhibit no visible growth defects possibly because isozyme XTH16 closely resembles XTH15 in sequence, pI and expression profile); Arabidopsis thaliana [Shi 2015a]
- malfunction (overexpression of DkXTH8 results in increased leaf senescence coupled with higher electrolyte leakage in Arabidopsis and faster fruit ripening and softening rates in tomato. Transgenic plants overexpressing DkXTH8 display more irregular and twisted cells due to cell wall restructuring, resulting in wider interstitial spaces with less compact cells. DkXTH8 expression causes cells to be easily destroyed, increases membrane permeability and cell peroxidation, and accelerates leaf senescence and fruit softening in transgenic plants); Diospyros kaki [Han 2016b]
- malfunction (the constitutive expression of PnXTH1 in transgenic Nicotiana tabacum promotes an increase in the fresh and dry weight of the aboveground part of the plants mainly due to stimulation of leaf growth. Moreover, the degree of morphological changes in transgenic plants correlate with the expression level of PnXTH1. The root length increases substantially with the action of salt in all transgenic plants); Populus tremula [Kuluev 2018]
- metabolism (enzymes FvXTH9 and FvXTH6 display xyloglucan endotransglucosylase (XET, EC 2.4.1.207) activity towards various acceptor substrates using xyloglucan as the donor substrate. FvXTH9 also shows activity of mixed-linkage glucan:xyloglucan endotransglucosylase (MXE) and cellulose:xyloglucan endotransglucosylase (CXE)); Fragaria vesca [Witasari 2019]
- metabolism (enzymes FvXTH9 and FvXTH6 display xyloglucan endotransglucosylase (XET, EC 2.4.1.207) activity towards various acceptor substrates using xyloglucan as the donor substrate. FvXTH9 also shows activity of mixed-linkage glucan:xyloglucan endotransglucosylase (MXE) and cellulose:xyloglucan endotransglucosylase (CXE). XTHs (xyloglucan endotransglucosylases/hydrolases) can catalyse the endolytic cleavage of xyloglucan polymers and the rejoining of the newly generated reducing ends to other xyloglucan molecules, which is referred to as xyloglucan endotransglucosylase (XET) activity. In addition, XTHs can also show xyloglucan endohydrolase (XEH) activity, where water is used as an acceptor, and thus the xyloglucan molecule is hydrolysed); Fragaria vesca [Witasari 2019]
- metabolism (the plant cell wall is a cellular exoskeleton consisting predominantly of a complex polysaccharide network that defines the shape of cells. During growth, this network can be loosened through the action of xyloglucan endotransglycosylases (XETs), glycoside hydrolases that cut and paste xyloglucan polysaccharides through a transglycosylation process); Arabidopsis thaliana, Pisum sativum [Ruprecht 2018]
- metabolism (typically, several XET isoforms operate during plant development or in response to environmental stimuli, consequently the expression of XTH genes needs to be regulated); Tropaeolum majus [Stratilova 2019]
- physiological function (DcXTH2 is associated with petal growth and development during carnation flower opening); Dianthus caryophyllus [Harada 2011]
- physiological function (DcXTH3 is associated with petal growth and development during carnation flower opening); Dianthus caryophyllus [Harada 2011]
- physiological function (FvXTH6 might promote strawberry fruit ripening by the modification of cell wall components. The level of anthocyanins such as pelargonidin-3-O-glucoside and pelargonidin-3-O-(6'-malonyl)-glucoside is significantly higher in the infiltrated fruits, similar to citric acid and ascorbic acid); Fragaria vesca [Witasari 2019]
- physiological function (FvXTH9 and also FvXTH6 might promote strawberry fruit ripening by the modification of cell wall components. The level of anthocyanins such as pelargonidin-3-O-glucoside and pelargonidin-3-O-(6'-malonyl)-glucoside is significantly higher in the infiltrated fruits, similar to citric acid and ascorbic acid); Fragaria vesca [Witasari 2019]
- physiological function (Populus xyloglucan endotransglycosylase/hydrolase (XTH) plays an important role in the structure and function of plant cell walls and is involved in osmotic stress responses); Populus tomentosa [Jiang 2020]
- physiological function (XTH, an important enzyme involved in xyloglucan metabolism, can function as a xyloglucan endotransglycosylase (XET, EC 2.4.1.207) and/or a xyloglucan endohydrolase (XEH, EC 3.2.1.151), with the former transferring one xyloglucan molecule fragment to another and the latter responsible for hydrolysis of one xyloglucan molecule. DkXTH7 is likely to be involved in cell wall assembly, special roles of isozyme XTH6 and XTH7 in persimmon fruit softening, overvie. The XTH gene family members each play a certain role in plant growth, fruit ripening, and fruit softening. During persimmon fruit postharvest softening,expression of isozymes DkXTH6 and DkXTH7 follows two opposing patterns); Diospyros kaki [Han 2016a]
- physiological function (XTH, an important enzyme involved in xyloglucan metabolism, can function as a xyloglucan endotransglycosylase (XET, EC 2.4.1.207) and/or a xyloglucan endohydrolase (XEH, EC 3.2.1.151), with the former transferring one xyloglucan molecule fragment to another and the latter responsible for hydrolysis of one xyloglucan molecule. Enzyme DkXTH6 might take part in cell wall restructuring, special roles of isozyme XTH6 and XTH7 in persimmon fruit softening, overview. The XTH gene family members each play a certain role in plant growth, fruit ripening, and fruit softening. During persimmon fruit postharvest softening,expression of isozymes DkXTH6 and DkXTH7 follows two opposing patterns); Diospyros kaki [Han 2016a]
- physiological function (XTH28 is specifically involved in the growth of stamen fi laments, and is required for successful automatic self-pollination in certain flowers in Arabidopsis thaliana); Arabidopsis thaliana [Kurasawa 2009]

References:
[Fry 1997] Fry, S.C. Novel "dot-blot" assays for glycosyltransferases and glycosylhydrolases: Optimization for xyloglucan endotransglycosylase (XET) activity (1997), Plant J., 11, 1141-1150.
[Purugganan 1997] Purugganan, M.M.; Braam, J.; Fry, S.C. The Arabidopsis TCH4 xyloglucan endotransglycosylase. Substrate specificity, pH optimum, and cold tolerance (1997), Plant Physiol., 115, 181-190.
[Sulova 1995] Sulova, Z.; Lednicka, M.; Farkas, V. A colorimetric assay for xyloglucan-endotransglycosylase from germinating seeds (1995), Anal. Biochem., 229, 80-85.
[Steele 1999] Steele, N.M.; Fry, S.C. Purification of xyloglucan endotransglycosylases (XETs): A generally applicable and simple method based on reversible formation of an enzyme-substrate complex (1999), Biochem. J., 340, 207-211.
[Henriksson 2003] Henriksson, H.; Denman, S.E.; Campuzano, I.D.; Ademark, P.; Master, E.R.; Teeri, T.T.; Brumer, H. N-linked glycosylation of native and recombinant cauliflower xyloglucan endotransglycosylase 16A (2003), Biochem. J., 375, 61-73.
[Kallas 2005] Kallas, A.M.; Piens, K.; Denman, S.E.; Henriksson, H.; Faldt, J.; Johansson, P.; Brumer, H.; Teeri, T.T. Enzymatic properties of native and deglycosylated hybrid aspen (Populus tremulaxtremuloides) xyloglucan endotransglycosylase 16A expressed in Pichia pastoris (2005), Biochem. J., 390, 105-113.
[Bollok 2005] Bollok, M.; Henriksson, H.; Kallas, A.; Jahic, M.; Teeri, T.T.; Enfors, S.O. Production of poplar xyloglucan endotransglycosylase using the methylotrophic yeast Pichia pastoris (2005), Appl. Biochem. Biotechnol., 126, 61-77.
[Hrmova 2007] Hrmova, M.; Farkas, V.; Lahnstein, J.; Fincher, G.B. A Barley xyloglucan xyloglucosyl transferase covalently links xyloglucan, cellulosic substrates, and (1,3;1,4)-beta-D-glucans (2007), J. Biol. Chem., 282, 12951-12962.
[Saura-Valls 2008] Saura-Valls, M.; Faure, R.; Brumer, H.; Teeri, T.T.; Cottaz, S.; Driguez, H.; Planas, A. Active-site mapping of a Populus xyloglucan endo-transglycosylase with a library of xylogluco-oligosaccharides (2008), J. Biol. Chem., 283, 21853-21863.
[Kurasawa 2009] Kurasawa, K.; Matsui, A.; Yokoyama, R.; Kuriyama, T.; Yoshizumi, T.; Matsui, M.; Suwabe, K.; Watanabe, M.; Nishitani, K. The AtXTH28 gene, a xyloglucan endotransglucosylase/hydrolase, is involved in automatic self-pollination in Arabidopsis thaliana (2009), Plant Cell Physiol., 50, 413-422.
[Vaaje-Kolstad 2010a] Vaaje-Kolstad, G.; Farkas, V.; Fincher, G.B.; Hrmova, M. Barley xyloglucan xyloglucosyl transferases bind xyloglucan-derived oligosaccharides in their acceptor-binding regions in multiple conformational states (2010), Arch. Biochem. Biophys., 496, 61-68.
[Hrmova 2009] Hrmova, M.; Farkas, V.; Harvey, A.J.; Lahnstein, J.; Wischmann, B.; Kaewthai, N.; Ezcurra, I.; Teeri, T.T.; Fincher, G.B. Substrate specificity and catalytic mechanism of a xyloglucan xyloglucosyl transferase HvXET6 from barley (Hordeum vulgare L.) (2009), FEBS J., 276, 437-456.
[Harada 2011] Harada, T.; Torii, Y.; Morita, S.; Onodera, R.; Hara, Y.; Yokoyama, R.; Nishitani, K.; Satoh, S. Cloning, characterization, and expression of xyloglucan endotransglucosylase/hydrolase and expansin genes associated with petal growth and development during carnation flower opening (2011), J. Exp. Bot., 62, 815-823.
[Xu 2010] Xu, Q.; Ye, X.; Li, L.Y.; Cheng, Z.M.; Guo, H. Structural basis for the action of xyloglucan endotransglycosylases/hydrolases: insights from homology modeling (2010), Interdiscip. Sci., 2, 133-139.
[Mark 2011] Mark, P.; Zhang, Q.; Czjzek, M.; Brumer, H.; Γ…gren, H. Molecular dynamics simulations of a branched tetradecasaccharide substrate in the active site of a xyloglucan endo-transglycosylase (2011), Mol. Simul., 37, 1001-1013.
[Nishikubo 2011] Nishikubo, N.; Takahashi, J.; Roos, A.A.; Derba-Maceluch, M.; Piens, K.; Brumer, H.; Teeri, T.T.; Stalbrand, H.; Mellerowicz, E.J. Xyloglucan endo-transglycosylase-mediated xyloglucan rearrangements in developing wood of hybrid aspen (2011), Plant Physiol., 155, 399-413.
[Lee 2010] Lee, J.; Burns, T.H.; Light, G.; Sun, Y.; Fokar, M.; Kasukabe, Y.; Fujisawa, K.; Maekawa, Y.; Allen, R.D. Xyloglucan endotransglycosylase/hydrolase genes in cotton and their role in fiber elongation (2010), Planta, 232, 1191-1205.
[Munoz-Bertomeu 2013] Munoz-Bertomeu, J.; Miedes, E.; Lorences, E.P. Expression of xyloglucan endotransglucosylase/hydrolase (XTH) genes and XET activity in ethylene treated apple and tomato fruits (2013), J. Plant Physiol., 170, 1194-1201.
[Shi 2015a] Shi, Y.Z.; Zhu, X.F.; Miller, J.G.; Gregson, T.; Zheng, S.J.; Fry, S.C. Distinct catalytic capacities of two aluminium-repressed Arabidopsis thaliana xyloglucan endotransglucosylase/hydrolases, XTH15 and XTH31, heterologously produced in Pichia (2015), Phytochemistry, 112, 160-169.
[Chormova 2015] Chormova, D.; Franková, L.; Defries, A.; Cutler, S.; Fry, S. Discovery of small molecule inhibitors of xyloglucan endotransglucosylase (XET) activity by high-throughput screening (2015), Phytochemistry, 117, 220-236.
[Dogra 2016] Dogra, V.; Sharma, R.; Yelam, S. Xyloglucan endo-transglycosylase/hydrolase (XET/H) gene is expressed during the seed germination in Podophyllum hexandrum: a high altitude Himalayan plant (2016), Planta, 244, 205-215.
[Valenzuela 2014] Valenzuela, C.; Ramos, P.; Carrasco, C.; Moya-Leon, M.; Herrera, R. Cloning and characterization of a xyloglucan endo-transglycosylase/hydrolase gene expressed in response to inclination in radiata pine seedlings (2014), Tree Genet. Genomes, 10, 1305-1315.
[Han 2016a] Han, Y.; Ban, Q.; Hou, Y.; Meng, K.; Suo, J.; Rao, J. Isolation and characterization of two persimmon xyloglucan endotransglycosylase/hydrolase (XTH) genes that have divergent functions in cell wall modification and fruit postharvest softening (2016), Front. Plant Sci., 7, 624 .
[Zhang 2017] Zhang, Z.; Wang, N.; Jiang, S.; Xu, H.; Wang, Y.; Wang, C.; Li, M.; Liu, J.; Qu, C.; Liu, W.; Wu, S.; Chen, X.; Chen, X. Analysis of the xyloglucan endotransglucosylase/hydrolase gene family during apple fruit ripening and softening (2017), J. Agric. Food Chem., 65, 429-434 .
[Sharples 2017] Sharples, S.C.; Nguyen-Phan, T.C.; Fry, S.C. Xyloglucan endotransglucosylase/hydrolases (XTHs) are inactivated by binding to glass and cellulosic surfaces, and released in active form by a heat-stable polymer from cauliflower florets (2017), J. Plant Physiol., 218, 135-143 .
[Han 2015b] Han, Y.; Zhu, Q.; Zhang, Z.; Meng, K.; Hou, Y.; Ban, Q.; Suo, J.; Rao, J. Analysis of xyloglucan endotransglycosylase/hydrolase (XTH) genes and diverse roles of isoenzymes during persimmon fruit development and postharvest softening (2015), PLoS ONE, 10, e0123668 .
[Han 2016b] Han, Y.; Ban, Q.; Li, H.; Hou, Y.; Jin, M.; Han, S.; Rao, J. DkXTH8, a novel xyloglucan endotransglucosylase/hydrolase in persimmon, alters cell wall structure and promotes leaf senescence and fruit postharvest softening (2016), Sci. Rep., 6, 39155 .
[Nguyen-Phan 2019] Nguyen-Phan, T.C.; Fry, S.C. Functional and chemical characterization of XAF a heat-stable plant polymer that activates xyloglucan endotransglucosylase/hydrolase (XTH) (2019), Ann. Bot., 124, 131-148 .
[Ruprecht 2018] Ruprecht, C.; Dallabernardina, P.; Smith, P.; Urbanowicz, B.; Pfrengle, F. Analyzing xyloglucan endotransglycosylases by incorporating synthetic oligosaccharides into plant cell walls (2018), ChemBioChem, 19, 793-798 .
[Li 2019] Li, Q.; Li, H.; Yin, C.; Wang, X.; Jiang, Q.; Zhang, R.; Ge, F.; Chen, Y.; Yang, L. Genome-wide identification and characterization of xyloglucan endotransglycosylase/hydrolase in ananas comosus during development (2019), Genes (Basel), 10, 537 .
[Jiang 2020] Jiang, Y.; Li, Y.; Lu, C.; Tang, Y.; Jiang, X.; Gai, Y. Isolation and characterization of Populus xyloglucan endotransglycosylase/hydrolase (XTH) involved in osmotic stress responses (2020), Int. J. Biol. Macromol., 155, 1277-1287 .
[Morales-Quintana 2020] Morales-Quintana, L.; Beltran, D.; Mendez-Yanez, A.; Valenzuela-Riffo, F.; Herrera, R.; Moya-Leon, M.A. Characterization of FcXTH2, a novel xyloglucan endotransglycosylase/hydrolase enzyme of chilean strawberry with hydrolase activity (2020), Int. J. Mol. Sci., 21, 3380 .
[Yan 2019] Yan, J.; Huang, Y.; He, H.; Han, T.; Di, P.; Sechet, J.; Fang, L.; Liang, Y.; Scheller, H.; Mortimer, J.; Ni, L.; Jiang, M.; Hou, X.; Zhang, A.; Zhang, J. Xyloglucan endotransglucosylase-hydrolase30 negatively affects salt tolerance in Arabidopsis (2019), J. Exp. Bot., 70, 5495-5506 .
[Fu 2019] Fu, M.M.; Liu, C.; Wu, F. Genome-wide identification, characterization and expression analysis of xyloglucan endotransglucosylase/hydrolase genes family in barley (Hordeum vulgare) (2019), Molecules, 24, 1935 .
[Witasari 2019] Witasari, L.D.; Huang, F.C.; Hoffmann, T.; Rozhon, W.; Fry, S.C.; Schwab, W. Higher expression of the strawberry xyloglucan endotransglucosylase/hydrolase genes FvXTH9 and FvXTH6 accelerates fruit ripening (2019), Plant J., 100, 1237-1253 .
[Stratilova 2019] Stratilova, B.; Firakova, Z.; Klaudiny, J.; Sestak, S.; Kozmon, S.; Strouhalova, D.; Garajova, S.; Ait-Mohand, F.; Horvathova, A.; Farkas, V.; Stratilova, E.; Hrmova, M. Engineering the acceptor substrate specificity in the xyloglucan endotransglycosylase TmXET6.3 from nasturtium seeds (Tropaeolum majus L.) (2019), Plant Mol. Biol., 100, 181-197 .
[Morales-Quintana 2019] Morales-Quintana, L.; Carrasco-Orellana, C.; Beltran, D.; Moya-Leon, M.A.; Herrera, R. Molecular insights of a xyloglucan endo-transglycosylase/hydrolase of radiata pine (PrXTH1) expressed in response to inclination kinetics and computational study (2019), Plant Physiol. Biochem., 136, 155-161 .
[Kuluev 2018] Kuluev, B.; Berezhneva, Z.; Knyazev, A.; Nikonorov, Y.; Chemeris, A. Role of PtrXTH1 and PnXTH1 genes encoding xyloglucan endo-transglycosylases in regulation of growth and adaptation of plants to stress factors (2018), Russ. J. Plant Physiol., 65, 38-48 .